S100A12 (Homo sapiens): relations recorded in Comparative Toxicogenomics Database
Gene-to-gene relations here were derived automatically, often by joining two papers through a shared chemical. They need not mean that one gene acts on the other.

S100A12 has its expression controlled by GLO1 [PMID 19833897]; JUN [PMID 19833897]; SOD2 [PMID 19833897]; UCP1 [PMID 19833897].
S100A12 has its state changed by AGL [PMID 19833897, 24700805]; AHR [PMID 8738555, 19833897]; DEK [PMID 19833897, 28558019]; ESR1 [PMID 19833897, 31520823]; FAM66C [PMID 19833897, 34418280]; FGF21 [PMID 15902306, 19833897]; G3BP1 [PMID 19833897, 35945655]; GLO1 [PMID 19833897]; HNF1B [PMID 19833897, 32623698]; IGF1 [PMID 19833897, 29330302]; INS [PMID 3511099, 7956951, 8725009, 8895337, 9589670, 11162573 and 20 more]; KCND2 [PMID 19833897, 34418280]; LPL [PMID 19833897, 20628023]; MIR23B [PMID 19833897, 34418280]; NAT2 [PMID 19833897]; NR0B2 [PMID 19833897, 22062806]; NR1I2 [PMID 19833897, 24204015, 26616219]; NUPR1 [PMID 16822955, 19833897]; PKM [PMID 19833897, 22574221]; PON2 [PMID 16185677, 19833897]; PPARA [PMID 19833897, 20404010]; PPARG [PMID 19833897, 32623698]; RBP4 [PMID 19833897, 31228551]; RETN [PMID 14671216, 19833897]; RNASEL [PMID 19833897, 24651439].
S100A12 has its state changed by SGK2 [PMID 19833897, 24204015]; SLC2A1 [PMID 19833897, 21265952, 23615963]; SLC5A1 [PMID 19833897, 23927891]; TNF [PMID 7956951, 19833897, 20943792]; YWHAZ [PMID 19833897, 35945655].
S100A12 is affected by 2,3,7,8-tetrachlorodibenzodioxine [PMID 11007951, 21835898, 23152189]; Arsenic [PMID 24675094]; CGP 52608 [PMID 28238834]; Glucose [PMID 19833897]; Lactic Acid [PMID 30851411]; Miglitol [PMID 20667563]; N,N,N',N'-tetrakis(2-pyridylmethyl)ethylenediamine [PMID 19013360]; all-trans-retinoic acid [PMID 33167477]; arecoline [PMID 17682004]; benzo[a]pyrene [PMID 27901495]; chlorothalonil [PMID 32289622]; crocidolite asbestos [PMID 25351596]; cycloheximide [PMID 11007951]; dipotassium bis[mu-tartrato(4-)]diantimonate(2-) trihydrate [PMID 28713220]; disodium selenite [PMID 18175754]; hydroquinone [PMID 25240866]; methotrexate [PMID 17696278]; ozone [PMID 23033980, 26035830, 35430440]; paracetamol [PMID 26690555]; sodium arsenite [PMID 28713220, 29319823, 34032870].
S100A12 is in a complex with JUN; RORA.